glucosamine-1,6-diphosphate (cpd25975) in ModelSEED biochemistry

formula C6H12NO11P2, charge -3, mass 339.0; SMILES [NH3+][C@H]1[C@H](OP(=O)([O-])[O-])O[C@H](COP(=O)([O-])[O-])[C@@H](O)[C@@H]1O; InChIKey SHDYQZNYDQDWFM-UKFBFLRUSA-K

Synonyms: glucosamine 1,6-diphosphate

MetaCyc CPD0-1096

Formed in:
- D-Glucosamine phosphate + [Pyruvate kinase] phosphate <=> Myosin light chain + glucosamine-1,6-diphosphate (rxn46767)
Consumed in:
- Myosin light chain + glucosamine-1,6-diphosphate <=> D-Glucosamine1-phosphate (rxn47284)